Target: IL20RB
Organism: Homo sapiens
Identifier: Q6UXL0
Protein name: Interleukin-20 receptor subunit beta

Regulation collected from pathway and interaction resources:
1. IL20 (Interleukin-20) activates IL20RB [CellCall, CellTalkDB, Fantom5, Guide2Pharma, HINT, HPMR, HPRD, InnateDB, IntAct, Lit-BM-17, Ramilowski2015, SIGNOR, STRING, SignaLink3, UniProt, Wang, connectomeDB2020, iTALK, scConnect; PMID 12974481, 14580208, 22802649, 11163236, 22232181, 12351624, 17208301, 23331499]
2. IL19 (Interleukin-19) activates IL20RB [CellCall, CellTalkDB, Fantom5, Guide2Pharma, HPMR, InnateDB, IntAct, Lit-BM-17, Ramilowski2015, SIGNOR, SignaLink3, UniProt, Wang, connectomeDB2020, iTALK, scConnect; PMID 12974481, 14580208, 22802649, 17208301, 23331499]
3. IL24 (Interleukin-24) activates IL20RB [CellCall, CellTalkDB, Fantom5, Guide2Pharma, HINT, HPMR, InnateDB, Ramilowski2015, SignaLink3, UniProt, Wang, connectomeDB2020, iTALK, scConnect; PMID 12974481, 11706020, 30111632, 17208301, 23331499]
4. IL26 (Interleukin-26) acts on IL20RB [connectomeDB2020; PMID 14764663]
5. Signalling regulators without a cited paper, each inhibits IL20RB: CBL, CBLB, CBLC, PTPN6, SOCS1, SOCS2, SOCS3, SOCS4, SOCS5, SOCS7 [Wang]
6. AR (Androgen receptor) regulates transcription of IL20RB [HTRIdb; PMID 20610535]
7. Binding partners, no direction known: IL20RA [HINT, HPMR, InnateDB, Lit-BM-17; PMID 22802649, 11163236, 11706020, 22232181]; IL22RA1 [HINT, HPMR, InnateDB; PMID 22802649, 30111632, 15040579, 11706020]

Intercellular roles and location: cell surface, extracellular, intracellular, plasma membrane transmembrane, receptor, transmembrane, transmembrane predicted
SignaLink pathways: JAK/STAT